MNXR107859: hydroxymalonate:NAD+ oxidoreductase

Reaction: NADH + H(+) + oxomalonate = hydroxymalonate + NAD(+)
Mass and charge balanced.
Compounds:
- NADH (MNXM10; chebi:57945), C21H27N7O14P2, charge -2, SMILES NC(=O)C1=CN([C@@H]2O[C@H](COP(=O)([O-])OP(=O)([O-])OC[C@H]3O[C@@H](N4C=NC5=C4N=CN=C5N)[C@H](O)[C@@H]3O)[C@@H](O)[C@H]2O)C=CC1
- H(+) (MNXM1; mnx:PROTON), H, charge 1, SMILES [H+]
- oxomalonate (MNXM2147; chebi:17121), C3O5, charge -2, SMILES O=C([O-])C(=O)C(=O)[O-]
- hydroxymalonate (MNXM2238; chebi:17649), C3H2O5, charge -2, SMILES O=C([O-])C(O)C(=O)[O-]
- NAD(+) (MNXM8; chebi:57540), C21H26N7O14P2, charge -1, SMILES NC(=O)C1=CC=C[N+]([C@@H]2O[C@H](COP(=O)([O-])OP(=O)([O-])OC[C@H]3O[C@@H](N4C=NC5=C4N=CN=C5N)[C@H](O)[C@@H]3O)[C@@H](O)[C@H]2O)=C1
EC numbers: 1.1.1.167 (hydroxymalonate dehydrogenase); 1.1.1.27 (L-lactate dehydrogenase); 1.1.1.37 ((S)-malate dehydrogenase (NAD(+), oxaloacetate-forming))

The same reaction in each source database:
- KEGG R02969 (hydroxymalonate:NAD+ oxidoreductase): Hydroxymalonate + NAD+ <=> Oxomalonate + NADH + H+
- MetaCyc HYDROXYMALONATE-DEHYDROGENASE-RXN: 2-hydroxymalonate + NAD+ = H+ + NADH + oxomalonate
- Rhea 11284: hydroxymalonate + NAD(+) = oxomalonate + NADH + H(+)
- SABIO-RK 2823: NAD+ + Hydroxymalonate = NADH + H+ + Oxomalonate
- ModelSEED rxn02126 (Hydroxymalonate:NAD+ oxidoreductase; R02969; hydroxymalonate dehydrogenase; hydroxymalonate:NAD+ oxidoreductase): NAD + Tartronic acid = NADH + H+ + Oxomalonate
